8-amino-7-oxononanoate synthase (bioF, PA0501); also called AONS, 7-keto-8-amino-pelargonic acid synthase, 7-KAP synthase, KAPA synthase, 8-amino-7-ketopelargonate synthase, L-alanine--pimeloyl-CoA ligase

Organism: Pseudomonas aeruginosa PAO1
General function: Involved in 8-amino-7-oxononanoate synthase activity
Specific function: Catalyzes the decarboxylative condensation of pimeloyl- CoA and L-alanine to produce 8-amino-7-oxononanoate (AON), coenzyme A, and carbon dioxide

Reactions
L-Alanine + Pimeloyl-[acyl-carrier protein] => 8-Amino-7-oxononanoate + acyl carrier protein + Carbon dioxide
pimeloyl-CoA + L-alanine + H+ => CO2 + 8-amino-7-oxononanoate + coenzyme A

Metabolites
8-Amino-7-oxononanoate; a sulfurated [sulfur carrier]; Carbon dioxide; Coenzyme A; L-Alanine; Pimeloyl-[acyl-carrier protein]

Gene Ontology
Function: 8-amino-7-oxononanoate synthase activity; binding; catalytic activity; cofactor binding; pyridoxal phosphate binding; transferase activity; transferase activity, transferring acyl groups; transferase activity, transferring acyl groups other than amino-acyl groups; transferase activity, transferring nitrogenous groups
Process: biosynthetic process; biotin biosynthetic process; biotin metabolic process; metabolic process; small molecule metabolic process; vitamin metabolic process; water-soluble vitamin metabolic process